Nicotinic Acetylcholine Receptors in the Respiratory Tract
Nicotinic Acetylcholine Receptors in the Respiratory Tract. Monika I. Hollenhorst, et al. Molecules. 2021 Oct;26(20):6097. PMC8539672, F1

Examples of possible metabotropic signaling pathways for nicotinic acetylcholine receptors (nAChR). (A) The α7 nAChR have been shown to couple to Gαq proteins, which then activates phospholipase Cβ2 (PLC), resulting in an inositol 1,4,5-trisphosphate (IP3)-dependent release of Ca2+ from intracellular stores. The α3β4 nAChR in the airway epithelium have also been shown to act via a metabotropic IP3-dependent release of intracellular Ca2+ by a yet uninvestigated pathway, which might then lead to the activation of Ca2+-dependent soluble adenylyl cyclases (sAC), increasing intracellular cAMP. (B) The α7 nAChR may also be coupled to Janus kinase 2 (JAK2) and may activate the signal transducer and activator of transcription 3 (STAT3), which then either regulates gene expression itself or inhibits NFκB. Additionally, for α4β2 receptors, JAK2/STAT3-dependent signaling has been described but not fully elucidated.

Candidate Homo sapiens genes, from OCR of the figure and alias matching: ATP8A2, ADCY10, HSPG2, PLCE1, PLCZ1, PLCB1, PLCB2, PLCB3, PLCB4, PLCD1, PLCD3, PLCD4, PLCG1, PLCG2, ITPR1, ITPR3, JAK2, STAT3
